As a key regulator of cellular survival the PI3K/Akt signaling pathway is often triggered by viruses
Make Yourself at Home: Viral Hijacking of the PI3K/Akt Signaling Pathway. Nora Diehl, et al. Viruses. 2013 Dec;5(12):3192-3212. PMC3967167, F4

As a key regulator of cellular survival the PI3K/Akt signaling pathway is often triggered by viruses. Upon incoming survival signals, the Akt-mediated inhibitory phosphorylation of pro-apoptotic molecules such as BAD prevents the induction of the caspase cascade. In addition, the inhibitory phosphorylation of the transcription factor FOXO1 by Akt blocks its translocation into the nucleus and thus prevents the expression of pro-apoptotic genes. A variety of viral proteins steps into this regulatory network to assure cell survival, and thus maintaining the cellular environment for viral replication. Known viral proteins interacting with the cellular member of the signaling pathways are highlighted in red.

Automatic matches of the figure's words to Homo sapiens gene names (unchecked): AKT2, PIK3R4, AKT3, CASP12, CASP14, CASP1, CASP5, PIK3CB, AKT1, BAD, CASP8, CASP9, CASP6, CASP10, FOXO1, IVNS1ABP, PIK3CG, CASP2, CASP4, PIK3R5, PIK3R3, PIK3CD, CASP7, PIK3R6, PIK3CA, SART3, CASP3, SH2D3A
